Type: peptide

Targets:
1. GnRH1 receptor [GNRHR] (agonist, full agonist; pKd 9.0-10.4; human; PMID 26398856)
2. GnRH1 receptor [GNRHR] (agonist, full agonist; pKi 8.7-9.7; human; PMID 26398856)

Ligand: histerelin